KRTAP11-1 (Homo sapiens): relations recorded in Comparative Toxicogenomics Database
Gene-to-gene relations here were derived automatically, often by joining two papers through a shared chemical. They need not mean that one gene acts on the other.

KRTAP11-1 is affected by CGP 52608 [PMID 28238834]; aflatoxin B1 [PMID 27153756]; benzo[a]pyrene [PMID 27901495].
KRTAP11-1 is in a complex with RORA.